MNXR151423: UDP-N-acetyl-D-glucosamine:O-oligosaccharide-glycoprotein (N-acetyl-D-glucosamine to N-acetyl-D-galactosamine of N-acetyl-beta-D-glucosaminyl-1,3-N-acetyl-D-galactosaminyl-R) beta-1,6-N-acetyl-D-glucosaminyltransferase

Reaction: UDP (MNXM1102128) + N-Acetyl-beta-D-glucosaminyl-(1->6)-[N-acetyl-beta-D-glucosaminyl-(1->3)]-N-acetyl-alpha-D-galactosaminyl-R (MNXM730580) = UDP-N-acetyl-alpha-D-glucosamine (MNXM1104529) + N-Acetyl-beta-D-glucosaminyl-(1->3)-N-acetyl-D-galactosaminyl-R (MNXM730519)
Not balanced or not checked.
EC numbers: 2.4.1.148 (acetylgalactosaminyl-O-glycosyl-glycoprotein beta-1,6-N-acetylglucosaminyltransferase)

The same reaction in each source database:
- KEGG R03514 (UDP-N-acetyl-D-glucosamine:O-oligosaccharide-glycoprotein (N-acetyl-D-glucosamine to N-acetyl-D-galactosamine of N-acetyl-beta-D-glucosaminyl-1,3-N-acetyl-D-galactosaminyl-R) beta-1,6-N-acetyl-D-glucosaminyltransferase): UDP-N-acetyl-alpha-D-glucosamine + N-Acetyl-beta-D-glucosaminyl-(1->3)-N-acetyl-D-galactosaminyl-R <=> UDP + N-Acetyl-beta-D-glucosaminyl-(1->6)-[N-acetyl-beta-D-glucosaminyl-(1->3)]-N-acetyl-alpha-D-galactosaminyl-R
- ModelSEED rxn06397 (UDP-N-acetyl-D-glucosamine:O-oligosaccharide-glycoprotein (N-acetyl-D-glucosamine to N-acetyl-D-galactosamine of N-acetyl-beta-D-glucosaminyl-1,3-N-acetyl-D-galactosaminyl-R) beta-1,6-N-acetyl-D-glucosaminyltransferase; (N-acetyl-D-glucosamine to N-acetyl-D-galactosamine of; N-acetyl-beta-D-glucosaminyl-1,3-N-acetyl-D-galactosaminyl-R); R03514; UDP-N-acetyl-D-glucosamine:O-oligosaccharide-glycoprotein; beta-1,6-N-acetyl-D-glucosaminyltransferase): UDP-N-acetylglucosamine + N-Acetyl-beta-D-glucosaminyl-1,3-N-acetyl-D-galactosaminyl-R = UDP + N-Acetyl-beta-D-glucosaminyl-1,6-(N-acetyl-beta-D-glucosaminyl-1,3)- N-acetyl-D-galactosaminyl-R
